Organism: Oryctolagus cuniculus
Source: PhosphoSitePlus kinase-substrate dataset
Notation: residue and position, then seven residues on each side, with modifiable residues in lower case

Substrates (6):
- CACNB2 (calcium voltage-gated channel auxiliary subunit beta 2): S522 SGTSRGLsRQETFDS (in vivo, human kinase); S522 SGTSRGLsRQETFDS (in vitro, cow kinase)
- RGS4 (regulator of G protein signaling 4): S52 VVVCQRVsQEEVKKW (in vivo, human kinase)
- RYR1 (ryanodine receptor 1): S2843 KKKTRKIsQTAQTYD (in vitro, human kinase)
- PFKM (phosphofructokinase, muscle): S775 EHISRKRsGEATV__ (in vitro, human kinase); S377 AMKLRGRsFMNNWEV (in vitro, human kinase)
- MYLK (myosin light chain kinase): S1005 GLSGRKSsTGSPTsP (in vitro, human kinase); S1011 SsTGSPTsPLTAERL (in vitro, cow kinase); S1005 GLSGRKSsTGSPTsP (in vitro, cow kinase)
- CACNA1C (calcium voltage-gated channel subunit alpha1 C): S1928 ASLGRRAsFHLECLK in CAC1F_C (in vivo, human kinase); S1928 ASLGRRAsFHLECLK in CAC1F_C (in vitro, cow kinase); S533 RIsKSKFsRYWRRWN (in vitro, cow kinase); S528 ARLAHRIsKSKFsRY (in vitro, cow kinase)

Kinase: PRKG1 (protein kinase cGMP-dependent 1)
